Candidate Homo sapiens genes, from OCR of the figure and alias matching: LDLR, BAS, CYP7A1, FGFR4, DR1, FGF19

Caption: Bile acid metabolism in the liver. BAs induce the FXR-SHP-mediated pathway and repress BA synthesis enzyme gene expression such as CYP7A1 and CYP8B1. Synthesized BAs increase the expression of FGF-15/19 in the small intestine. FGF-15/19 signaling induces JNK pathway activation resulting in the repression of CYP7A1 transcription. AP1: Activator protein 1; BAs: Bile acids; BARE: Bile acid response element; BSEP: Bile salt export pump; CYP7A1: Cholesterol-7α-hydroxylase; DR: Direct repeat element; FGF-15/19: Fibroblast growth factor-15/19; FGFR4: Fibroblast growth factor receptor 4; FXR: Farnesoid X receptor; HNF-4: Hepatocyte nuclear factor; IBABP: Intestinal bile acid-binding protein; IR-1: Inverted repeat element-1; JNK: Jun-N-terminal kinase; LDLR: Low-density lipoprotein receptor; LRH-1: Liver receptor homolog-1; LXR: Liver X receptor; NTCP: Sodium-taurocholate cotransporting polypeptide; PXR: Pregnane X receptor; RXR: Retinoid X receptor; SHP: Small heterodimer partner.
Paper: Role of bile acids in the regulation of the metabolic pathways. Hiroki Taoka, et al. World J Diabetes. 2016 Jul 10;7(13):260-270. PMC4937164, F1
Pathway figure: Bile acid metabolism in the liver
